Pathway: dTTP biosynthesis
Organism: Xanthomonas campestris pv. campestris (strain 8004)

Class: Pyrimidine metabolism

Member: Thymidylate synthase, gene thyA (XC_3444), UniProt Q4UR35, EC 2.1.1.45
  dUMP + (6R)-5,10-methylene-5,6,7,8-tetrahydrofolate = 7,8-dihydrofolate + dTMP [RHEA:12104]
  Location: Cytoplasm
  Evidence for the pathway: by sequence model
